Signalling family: Signaling by Nectin
Organism: Homo sapiens
Source: CellPhoneDB v5

Ligand -> receptor pairs (+ joins subunits):
- NECTIN2 -> TIGIT (ligand-receptor; PMID 1313846, 24987108)
- NECTIN3 -> PVR (ligand-receptor; PMID 19011627, 12740392)
- NECTIN3 -> TIGIT (ligand-receptor; PMID 1313846)

Ligand-side genes: NECTIN2 (Nectin-2); NECTIN3 (Nectin-3)
Receptor genes: PVR (Poliovirus receptor); TIGIT (T-cell immunoreceptor with Ig and ITIM domains)